Curated chemical-gene interactions, Comparative Toxicogenomics Database
Organism: organism not stated

The compound results in decreased activity of protein:
- IGF1R (PMID 23143138)

Compound: picropodophyllin (MeSH C415032)
